References for The Phage T7 Injectisome (T7 Injectisome) Family (TC 3.A.17)
============================================================

Chen, W., H. Xiao, L. Wang, X. Wang, Z. Tan, Z. Han, X. Li, F. Yang, Z. Liu, J. Song, H. Liu, and L. Cheng. (2021). Structural changes in bacteriophage T7 upon receptor-induced genome ejection. Proc. Natl. Acad. Sci. USA 118:.
Davies, G.P., P. Kemp, I.J. Molineux, and N.E. Murray. (1999). The DNA translocation and ATPase activities of restriction-deficient mutants of EcoKl. J. Mol. Biol. 292: 787-796.
Garcia, L.R. and I.J. Molineux. (1995). Rate of translocation of bacteriophage T7 DNA across the membranes of Escherichia coli. J. Bacteriol. 177: 4066-4076.
Garcia, L.R. and I.J. Molineux. (1999). Translocation and specific cleavage of bacteriophage T7 DNA in vivo by EcoKl. Proc. Natl. Acad. Sci. USA 96: 12430-12435.
Hu, B., W. Margolin, I.J. Molineux, and J. Liu. (2013). The bacteriophage t7 virion undergoes extensive structural remodeling during infection. Science 339: 576-579.
Molineux, I.J. (2001). No syringes please, ejection of phage T7 DNA from the virion is enzyme driven. Mol. Microbiol. 40: 1-8.
Poranen, M.M., R. Daugelavicius, and D.H. Bamford. (2002). Common principles in viral entry. Annu. Rev. Microbiol. 56: 521-538.